Candidate Homo sapiens genes, from OCR of the figure and alias matching: GAB1, CDC37, GRB2, VAV2, HGF, ERBB2, SRC, MT-CO2

Caption: CD44- and CD44v-induced RTK for apoptosis resistance. (A) CD44-HA binding, accompanied by activation of CD44-associated SRC, ezrin phosphorylation, and PI3K activation leads to the lipid-raft-integrated assembly of a complex that includes heat shock protein 70 (HSP70), the co-chaperone CDC37, Rho-GEF, Grb2/VAV2, and Gab-1/PI3-kinase (PI3K), which promotes phosphorylation and activation of the receptor tyrosine kinases (RTKs), including ERBB2, ErbB3, EGFR, IGF1R-β, PDGFR-β, and c-MET. CD44-HA binding initiates cross-talk between RTKs, non-RTKs [SRC (Src)] and linker proteins. Studies have indicated that ErbB2 most likely complexes with CD44 via interactions with Grb2 and Vav2, whereas the interaction of PI3K and CD44 is mediated by Gab-1. PI3K activates Akt and downstream anti-apoptotic events, which contribute to drug resistance. However, HA and PI3K stimulate MDR1 expression, and the stimulatory effects of PI3K would be mainly due to its feedback stimulation of HA production by a positive feedback loop. Studies indicate that MDR1 is associated with CD44 in lipid microdomain and can be linked via CD44 with the actin cytoskeleton so that expression of both CD44 and MDR1 are concomitantly regulated. (B) Particularly, in colorectal cancer, the CD44–ERBB2 complex provides a strong apoptotic resistance through stimulation of cyclooxygenase 2 (COX2) transcription via PI3K and β-catenin. COX2-induced PGE2 stimulates HA synthesis and HA-CD44 signaling. CD44v6 also binds hepatocyte growth factor (HGF) and presents it to c-MET. Activation of MET and the downstream signaling cascades require sustained activation of CD44-associated phosphorylated ezrin, radixin, and moesin (ERM) and SRC (Src) signaling via the Ras-MAPK and the PI3K-Akt pathway. Ras-Erk pathway can augment CD44v6 synthesis through a feedback loop between CD44v6 and c-Met/Ras-Erk pathway.
Paper: Interactions between Hyaluronan and Its Receptors (CD44, RHAMM) Regulate the Activities of Inflammation and Cancer. Suniti Misra, et al. Front Immunol. 2015;6:201. PMC4422082, F4
Pathway figure: CD44- and CD44v-induced RTK for apoptosis resistance
